# long-chain-acyl-[acyl-carrier protein]:NAD+ oxidoreductase
KEGG reaction R13261

[Equation]
Long-chain acyl-[acyl-carrier protein] + NAD+ <=> Long-chain trans-2-enoyl-[acyl-carrier protein] + NADH + H+

[Compounds]
  NAD+ (C00003, C21H28N7O14P2)
  NADH (C00004, C21H29N7O14P2)
  H+ (C00080, H)
  Long-chain acyl-[acyl-carrier protein] (C20683, C3H4OSR2)
  Long-chain trans-2-enoyl-[acyl-carrier protein] (C22860, C5H6OSR2)

[Pathways]
  Mycolic acid biosynthesis (map00074)
  Metabolic pathways (map01100)
  Biosynthesis of secondary metabolites (map01110)

[Modules]
  Meromycolic acid biosynthesis, initiation and elongation FAS II (KasA) (M00885)
  Meromycolic acid biosynthesis, initiation and elongation FAS II (KasA and KasB) (M00886)

[Enzymes]
  meromycolic acid enoyl-[acyl-carrier-protein] reductase (EC 1.3.1.118)

[Orthologs]
  meromycolic acid enoyl-[acyl-carrier protein] reductase (inhA, K11611)

[Comment]
  general reaction
